MNXR130273: 6-phosphofructo-2-kinase

Reaction: beta-D-fructose 1,6-bisphosphate + H(+) + ADP = ATP + keto-D-fructose 6-phosphate
Mass and charge balanced.
Compounds:
- beta-D-fructose 1,6-bisphosphate (MNXM1364229; chebi:32966), C6H10O12P2, charge -4, SMILES O=P([O-])([O-])OC[C@H]1O[C@](O)(COP(=O)([O-])[O-])[C@@H](O)[C@@H]1O
- H(+) (MNXM1; mnx:PROTON), H, charge 1, SMILES [H+]
- ADP (MNXM40333; chebi:456216), C10H12N5O10P2, charge -3, SMILES NC1=NC=NC2=C1N=CN2[C@@H]1O[C@H](COP(=O)([O-])OP(=O)([O-])[O-])[C@@H](O)[C@H]1O
- ATP (MNXM3; chebi:30616), C10H12N5O13P3, charge -4, SMILES NC1=NC=NC2=C1N=CN2[C@@H]1O[C@H](COP(=O)([O-])OP(=O)([O-])OP(=O)([O-])[O-])[C@@H](O)[C@H]1O
- keto-D-fructose 6-phosphate (MNXM89629; chebi:57579), C6H11O9P, charge -2, SMILES O=C(CO)[C@@H](O)[C@H](O)[C@H](O)COP(=O)([O-])[O-]
EC numbers: 2.7.1.105 (6-phosphofructo-2-kinase); 2.7.1.11 (6-phosphofructokinase)

The same reaction in each source database:
- SABIO-RK 1113: ATP + D-Fructose 6-phosphate = ADP + D-Fructose 1,6-bisphosphate
- SABIO-RK 12923: ATP + Fructose 6-phosphate = ADP + Fructose 1,6-bisphosphate
- VMH PFK: ATP + D-Fructose 6-phosphate => h + ADP + D-Fructose 1,6-bisphosphate
